# Dopamine
Organism: Mus musculus

Receptors in cell-cell communication lists:
- Comt (Catechol O-methyltransferase): listed by MEBOCOST; metabolite enzyme
- Drd1 (Dopamine receptor D1): listed by MEBOCOST; metabolite receptor; PMID 33017522, 30967134, 12047334, 24909515
- Drd2 (Dopamine receptor D2): listed by MEBOCOST; metabolite receptor; PMID 21070510, 10578238, 30967134, 17476365, 15084894, 20975260, 23717492, 17466074, 24772965, 23232665, 26015071, 29466326, 18192895, 19635551, 22876458, 19931559, 11979061, 18366720, 24834916, 23947671, 23266708, 15542698, 29992511, 9129716, 21592505, 10235293, 16403463, 19803686, 11256581, 12497624, 30651332, 24288745
- Drd3 (Dopamine receptor D3): listed by MEBOCOST; metabolite receptor; PMID 18366720, 30967134, 12047334, 10578238, 23232665, 29525179, 7914177, 17616385, 17466074, 19931559, 23063408
- Drd4 (Dopamine receptor D4): listed by MEBOCOST; metabolite receptor; PMID 18366720, 23717434, 30967134, 15627814, 12624717, 15292670, 16182111, 21615938, 22725835, 22356182, 22575564, 12707943, 27217152, 33868590, 14605948, 17466074, 16930369, 19931559
- Drd5 (Dopamine receptor D5): listed by MEBOCOST; metabolite receptor; PMID 10578238, 12047334
- Slc22a2 (Solute carrier family 22 member 2): listed by MEBOCOST; metabolite transporter
- Slc22a21 (Solute carrier family 22 member 21): listed by MEBOCOST; metabolite transporter
- Slc22a3 (Solute carrier family 22 member 3): listed by MEBOCOST; metabolite transporter
- Slc22a5 (Organic cation/carnitine transporter 2): listed by MEBOCOST; metabolite transporter
- Slc6a3 (Sodium-dependent dopamine transporter): listed by MEBOCOST; metabolite transporter; PMID 30967134, 12707943, 27217152, 28924877, 17466074
- Trpv1 (Transient receptor potential cation channel subfamily V member 1): listed by MEBOCOST; metabolite receptor; channel; PMID 24465516